Regulated operon: ywbO
Organism: Bacillus subtilis 168
Source: DBTBS 4.1

Genes
Genes Synonyms Direction Genome position Function COG ID
ywbO ipa-30d - 3925797..3926399 COG2761Q

Operon evidence: Genome analysis; downstream genes are on the opposite strand
Reference: Presecan E, et al. (1997)

Promoters

No Data

Terminator

Terminator sequence Absolute position Position from stop codon Free energy [kcal/mol] Downstream of
AAAAAGCTCTCGATAAAGAGAGCTTTTTTTATTCCTGT
     >>>>>>      <<<<<<
3925772..3925789
8..25
-11.2
ywbO
